microRNA: hsa-miR-379-3p
Species: Homo sapiens
Database: DIANA-TarBase

Experimentally supported targets (33):
RAB11FIP1, LRRC1, TJP1, RAB3IP, PRPF8, ETNK1, GLS, SCG5, FMC1-LUC7L2, IGF1R, YME1L1, AGO4, RSRC2, TOMM70, BRD4, TMEM33, TRIM2, MGP, ZNF789, CRY1, CANX, ST13, NIPSNAP2, ADM, TMEM50A,
GLCE, COX7B, DNAJC16, RHOQ, ALDH3A2, COPS4, ENPP2, EGLN1
